# Osmr+Il6st
Organism: Mus musculus

Ligands in cell-cell communication lists:
Osm (Oncostatin-M): listed by CellChatDB v2; OSM signalling; secreted signaling; KEGG: mmu04060